LPS lipid A biosynthesis in Nostoc sp. (strain PCC 7120 / SAG 25.82 / UTEX 2576)

Class: Bacterial outer membrane biogenesis

Member: Bifunctional protein GlmU, gene glmU (alr3921), UniProt Q8YQB2, EC 2.7.7.23, 2.3.1.157
  alpha-D-glucosamine 1-phosphate + acetyl-CoA = N-acetyl-alpha-D-glucosamine 1-phosphate + CoA + H(+) [RHEA:13725]
  N-acetyl-alpha-D-glucosamine 1-phosphate + UTP + H(+) = UDP-N-acetyl-alpha-D-glucosamine + diphosphate [RHEA:13509]
  Cofactors: Mg(2+)
  Location: Cytoplasm
  Function: Catalyzes the last two sequential reactions in the de novo biosynthetic pathway for UDP-N-acetylglucosamine (UDP-GlcNAc). The C-terminal domain catalyzes the transfer of acetyl group from acetyl coenzyme A to glucosamine-1-phosphate (GlcN-1-P) to produce N-acetylglucosamine-1-phosphate (GlcNAc-1-P), which is converted into UDP-GlcNAc by the transfer of uridine 5-monophosphate (from uridine 5-triphosphate), a reaction catalyzed by the N-terminal domain.
  Evidence for the pathway: by sequence model
Member: UDP-3-O-acylglucosamine N-acyltransferase, gene lpxD (alr3074), UniProt Q8YSL0, EC 2.3.1.191
  a UDP-3-O-[(3R)-3-hydroxyacyl]-alpha-D-glucosamine + a (3R)-hydroxyacyl-[ACP] = a UDP-2-N,3-O-bis[(3R)-3-hydroxyacyl]-alpha-D-glucosamine + holo-[ACP] + H(+) [RHEA:53836]
  Evidence for the pathway: by sequence model
